MNXR123925: D-mannitol PTS permease

Reaction: D-mannitol [side 1] + an [HPr protein]-Npi-phospho-L-histidine [side 2] = an [HPr]-L-histidine [side 2] + D-mannitol 1-phosphate [side 2]
Mass and charge balanced. Transport between compartments.
Compounds:
- D-mannitol (MNXM1104590; chebi:16899), C6H14O6, charge 0, SMILES OC[C@@H](O)[C@@H](O)[C@H](O)[C@H](O)CO
- an [HPr protein]-Npi-phospho-L-histidine (MNXM162243; metacycM:Hpr-pi-phospho-L-histidines), C6H6N3O4P*2, charge -2, SMILES [*]N[C@@H](CC1=CN=CN1P(=O)([O-])[O-])C([*])=O
- an [HPr]-L-histidine (MNXM162244; metacycM:Hpr-Histidine), C6H7N3O*2, charge 0, SMILES [*]N[C@@H](CC1=CNC=N1)C([*])=O
- D-mannitol 1-phosphate (MNXM90126; chebi:61381), C6H13O9P, charge -2, SMILES O=P([O-])([O-])OC[C@@H](O)[C@@H](O)[C@H](O)[C@H](O)CO
EC numbers: 2.7.1.197 (protein-N(pi)-phosphohistidine--D-mannitol phosphotransferase)

The same reaction in each source database:
- MetaCyc TRANS-RXN-156 (D-mannitol PTS permease): an [HPr protein]-Npi-phospho-L-histidine [inside] + D-mannitol [outside] => D-mannitol 1-phosphate [inside] + an [HPr]-L-histidine [inside]
